Receptor: TGFBR2
Organism: Homo sapiens
Protein name: TGF-beta receptor type-2

Ligands in cell-cell communication lists:
1. TGFB1 (Transforming growth factor beta-1 proprotein): listed by Baccin 2019 (via LIANA), CellCall (via LIANA), CellTalkDB, ConnectomeDB2025, EMBRACE (via LIANA), Guide to Pharmacology (via LIANA), HPMR (via LIANA), LRdb, NicheNet v1, NicheNet v2, OmniPath ligrecextra, Pavlicev 2017, Qiao 2014, Ramilowski 2015, Raredon 2019, connectomeDB2020, iTALK; secreted ligand; inferred from the human pair; literature supported; stimulation; growth factor; TGFB; PMID 10716993, 12809600, 7935686, 7706250, 19050695, 19109155, 16200688, 7852346, 23784029, 7594497, 18382895, 11157754, 35443807, 8047140, 15265520, 12729750, 21441952, 19732719, 24132110, 16572188, 9261125, 20860622, 26192618, 16446785, 16424049, 18490733, 26966341, 21278795, 9311995, 22874531, 23034983, 19010789, 21041659, 20060931, 15034927, 20207738, 11382746, 17404308, 11323414, 21054789, 19920116, 15761153, 22703233, 7878020, 21372296, 22710166, 11792802, 24403530, 10026191, 18855897, 18423981, 21900405, 2871107, 17673906, 9865696, 11278410, 10678166, 20616810, 23331499, 15653932, 22315516, 1333888, 17979848, 21071413, 16127449, 8389764, 12154066, 18922473, 21614932, 11274345, 8242742, 26194464, 15003992, 21098712, 22943793, 23070005, 1310899, 17934056, 19038247, 15548370, 22949611, 24336330, 8515656, 20519943, 17070508, 12738796, 12767520, 15099563, 17768418, 11279127, 11013220, 15761148, 14557817, 20538542, 20644162, 19747910, 8106553, 12724770, 7521335, 15282297, 12717440, 18758450, 26201938, 16474430, 20856203, 11133108
2. TGFB2 (Transforming growth factor beta-2 proprotein): listed by Baccin 2019 (via LIANA), CellCall (via LIANA), CellTalkDB, ConnectomeDB2025, EMBRACE (via LIANA), Guide to Pharmacology (via LIANA), HPMR (via LIANA), LRdb, NicheNet v1, NicheNet v2, OmniPath ligrecextra, Pavlicev 2017, Qiao 2014, Ramilowski 2015, Raredon 2019, connectomeDB2020, iTALK; secreted ligand; literature supported; stimulation; growth factor; TGFB; PMID 11157754, 12809600, 8106553, 21071413, 28192420, 12729750, 28228478, 16446785, 1310899, 23331499
3. TGFB3 (Transforming growth factor beta-3 proprotein): listed by Baccin 2019 (via LIANA), CellCall (via LIANA), CellTalkDB, ConnectomeDB2025, EMBRACE (via LIANA), Guide to Pharmacology (via LIANA), LRdb, NicheNet v1, NicheNet v2, OmniPath ligrecextra, Pavlicev 2017, Qiao 2014, Ramilowski 2015, Raredon 2019, connectomeDB2020, iTALK; secreted ligand; literature supported; stimulation; growth factor; TGFB; PMID 11850637, 11382746, 12729750, 8106553, 18243111, 21071413, 29170498, 23180781, 11157754, 7878020, 7852346, 9872992, 21423151, 16446785, 18988627, 15017149, 17145710, 23331499
4. CGN (Cingulin): listed by CellTalkDB, EMBRACE (via LIANA), LIANA consensus, LRdb, OmniPath ligrecextra, Ramilowski 2015, iTALK; putative; PMID 32196115
5. BMP8A (Bone morphogenetic protein 8A): listed by ConnectomeDB2025, LIANA consensus, NicheNet v2, connectomeDB2020; secreted ligand; PMID 28465413
6. GDF15 (Growth/differentiation factor 15): listed by CellChatDB (via LIANA), CellChatDB v2, LIANA consensus, OmniPath ligrecextra; GDF signalling; secreted signaling; KEGG: hsa04350
7. OCLN (Occludin): listed by Cellinker (via LIANA), NicheNet v1, NicheNet v2; predicted
8. UBA52 (Ubiquitin-ribosomal protein eL40 fusion protein): listed by LRdb, OmniPath ligrecextra, iTALK
9. RPS27A (Ubiquitin-ribosomal protein eS31 fusion protein): listed by LRdb, OmniPath ligrecextra
10. UBB (Polyubiquitin-B): listed by LRdb, OmniPath ligrecextra
11. UBC (Polyubiquitin-C): listed by LRdb, OmniPath ligrecextra
12. APP (Amyloid-beta precursor protein): listed by NicheNet v1; predicted
13. CD320 (CD320 antigen): listed by NicheNet v1; predicted
14. CDH5 (Cadherin-5): listed by NicheNet v1; predicted
15. D-Mannose: listed by MetaLinksDB; metabolite binding; score 640
16. F11R (Junctional adhesion molecule A): listed by NicheNet v1; predicted
17. GDF10 (Growth/differentiation factor 10): listed by ConnectomeDB2025; inferred from the human pair; PMID 21518866
18. Glycerol: listed by MetaLinksDB; metabolite binding; score 962
19. LGALS3 (Galectin-3): listed by NicheNet v1; predicted
20. PIK3CB (Phosphatidylinositol 4,5-bisphosphate 3-kinase catalytic subunit beta isoform): listed by NicheNet v1; predicted
21. PPP2R2B (Serine/threonine-protein phosphatase 2A 55 kDa regulatory subunit B beta isoform): listed by Cellinker (via LIANA)
22. PTPRF (Receptor-type tyrosine-protein phosphatase F): listed by NicheNet v1; predicted
23. TGFBR1 (TGF-beta receptor type-1): listed by Cellinker (via LIANA)